MNXR183087: reaction in the MetaNetX namespace

Reaction: CMP + 3'-isoLM1 = a beta-D-Gal-(1->3)-beta-D-GlcNAc-(1->3)-beta-D-Gal-(1->4)-beta-D-Glc-(1<->1')-Cer(d18:1(4E)) + CMP-N-acetyl-beta-neuraminate
Not balanced or not checked.
Compounds:
- CMP (MNXM1103302; chebi:60377), C9H12N3O8P, charge -2, SMILES NC1=NC(=O)N([C@@H]2O[C@H](COP(=O)([O-])[O-])[C@@H](O)[C@H]2O)C=C1
- 3'-isoLM1 (MNXM735784; seedM:cpd21538)
- a beta-D-Gal-(1->3)-beta-D-GlcNAc-(1->3)-beta-D-Gal-(1->4)-beta-D-Glc-(1<->1')-Cer(d18:1(4E)) (MNXM1103929; chebi:17292), C45H79N2O23*, charge 0, SMILES [*]C(=O)N[C@@H](CO[C@@H]1O[C@H](CO)[C@@H](O[C@@H]2O[C@H](CO)[C@H](O)[C@H](O[C@@H]3O[C@H](CO)[C@@H](O)[C@H](O[C@@H]4O[C@H](CO)[C@H](O)[C@H](O)[C@H]4O)[C@H]3NC(C)=O)[C@H]2O)[C@H](O)[C@H]1O)[C@H](O)/C=C/CCCCCCCCCCCCC
- CMP-N-acetyl-beta-neuraminate (MNXM1103953; chebi:57812), C20H29N4O16P, charge -2, SMILES CC(=O)N[C@H]1[C@H]([C@H](O)[C@H](O)CO)O[C@](OP(=O)([O-])OC[C@H]2O[C@@H](N3C=CC(N)=NC3=O)[C@H](O)[C@@H]2O)(C(=O)[O-])C[C@@H]1O

The same reaction in each source database:
- ModelSEED rxn39623: CMP-N-acetylneuraminate + Lc4Cer = CMP + 3'-isoLM1
